Possible Homo sapiens genes, matched automatically to the figure's text: CYLD, IL1B, USP11, USP13, USP1, PTEN, PHLPP1, USP19, USP28, TGFA, IGF2, TSC2, STAT3

Caption: ROS-regulated DUBs and its cellular signaling in cancer. Elevated ROS levels inside cells has been associated with pro-tumorigenic signaling and increased cell proliferation via many signaling cascades including NF-kB, MAPK/ERK and PI3K/AKT. Ubiquitination and deubiquitination events of downstream signaling molecules also regulate the fate of signaling cascades. ROS directly activates the IKK-based NF-κB-inducing signaling and also inactivate A20, Cezanne and CYLD which are negative regulators of NF-kB pathway. Binding of ligands to RTKs activate PI3K that produces PIP3 from PIP2, which is reversed by tumor suppressor PTEN through the phosphorylation circuit. PTEN is positively regulated by DUBs, USP11 and USP13. Direct ROS inhibition of PTEN or by ROS inactivation of USP11 and USP13 could be a possible DUB-mediated regulation of PI3K/AKT pathway in cancer. PHLPP1, a tumor suppressor inhibits AKT signaling and is positively regulated by USP1. ROS also regulate DUBs such as USP19, USP28 and OTUD7B that regulate HIF-1α. The MAPK/ERK pathway promote cell proliferation and cancer progression. The ROS-mediated control of the indicated DUBs such as USP11, USP13 and USP1 in several signaling cascades can also be a target of cancer therapeutics which need to be investigated.All the DUBs are underlined and represented in red text.PHLPP1, PH Domain and Leucine Rich Repeat Protein Phosphatase 1; PPP1CA, Protein Phosphatase 1 Catalytic Subunit Alpha; GLUT, Glucose transporters.
Paper: Redox regulation of DUBs and its therapeutic implications in cancer. Apoorvi Tyagi, et al. Redox Biol. 2021 Dec;48:102194. PMC8608616, F4
Pathway figure: Redox regulation of DUBs and its therapeutic implications in cancer
